SHO1 (SGD:S000000920)
GO-CAM causal activity model. Organism: Saccharomyces cerevisiae S288C.

Annotated activities:
- SHO1 has MAP kinase scaffold activity; part of osmosensory signaling pathway via Sho1 osmosensor [mutant phenotype: PMID 15200958]
- SHO1 has MAP kinase scaffold activity; input STE11; part of osmosensory signaling pathway via Sho1 osmosensor [physical interaction: PMID 16778768]
- SHO1 has MAP kinase scaffold activity; input PBS2; part of osmosensory signaling pathway via Sho1 osmosensor [physical interaction: PMID 15200958]
- SHO1 acts in establishment of cell polarity [genetic interaction: PMID 19439450]
- SHO1 acts in signal transduction involved in filamentous growth [mutant phenotype: PMID 18591427]
- SHO1 acts in osmosensory signaling pathway [genetic interaction: PMID 7624781]
- SHO1 has osmosensor activity [physical interaction: PMID 7624781]
Other statements:
- SHO1 (located in cell periphery) [high throughput direct assay: PMID 26928762]
- SHO1 (located in cellular bud neck) [high throughput direct assay: PMID 26928762]
- SHO1 (located in cellular bud) [direct assay: PMID 10980703]
- SHO1 (located in endoplasmic reticulum) [high throughput direct assay: PMID 26928762]
- SHO1 (located in mating projection tip) [direct assay: PMID 12374868]
- SHO1 (located in plasma membrane) [direct assay: PMID 10980703]
- SHO1 (part of HICS complex) [physical interaction: PMID 22623719]